Dsd3, Cytochrome P450 monooxygenase (MITE MITE0000314; genpept XRW97419.1)

Cofactors: Heme, NADP, Fe
Catalyzes ether bond formation and C-8 hydroxylation of 4-O-demethylbarbatic acid to produce convirensic acid.

Reaction 1: cyclization. Oxidative cyclization (ether bond formation) of a depside to a depsidone.
  Cc1cc(O)c(C)c(O)c1C(=O)Oc1cc(C)c(C(=O)O)c(O)c1C => Cc1cc(O)c(C)c2c1C(=O)Oc1c(C)c(O)c(C(=O)O)c(C)c1O2 (Catalyze hypoprotocetratic acid from 4-O-demethylbarabatic acid.) [intermediate]
  reaction SMARTS: [#6:1]1(:[#6:24](-[#8:25]):[#6:8](-[#6:9](-[#8:11]-[#6:12]2:[#6:22](-[#6:23]):[#6:20](-[#8:21]):[#6:16](-[#6:17](-[#8:19])=[#8:18]):[#6:14](-[#6:15]):[#6:13]:2)=[#8:10]):[#6:6](-[#6:7]):[#6:5]:[#6:3]:1-[#8:4])-[#6:2]>>[#6:1]1(-[#6:2]):[#6:3](-[#8:4]):[#6:5]:[#6:6](-[#6:7]):[#6:8]2-[#6:9](=[#8:10])-[#8:11]-[#6:12]3:[#6:13](-[#8:25]-[#6:24]:1:2):[#6:14](-[#6:15]):[#6:16](-[#6:17](=[#8:18])-[#8:19]):[#6:20](-[#8:21]):[#6:22]:3-[#6:23]
  EC 1.14.13
  evidence: Heterologous expression, Inference from genomic data and chemical structure, In vitro assay; doi:10.1111/nph.70731
Reaction 2: hydroxylation. C-8 hydroxylation of a depside to a depsidone.
  Cc1cc(O)c(C)c2c1C(=O)Oc1c(C)c(O)c(C(=O)O)c(C)c1O2 => Cc1cc(O)c(CO)c2c1C(=O)Oc1c(C)c(O)c(C(=O)O)c(C)c1O2 (Conversion of hypoprotocetratic acid to convirensic acid.)
  reaction SMARTS: [#6:1]1(-[#6:9]):[#6:5](-[#8:7]):[#6:6]:[#6:4](-[#6:8]):[#6:2]2-[#6:11](=[#8:13])-[#8:12]-[#6:14]3:[#6:18](-[#8:10]-[#6:3]:1:2):[#6:19](-[#6:23]):[#6:17](-[#6:22](=[#8:25])-[#8:24]):[#6:15](-[#8:21]):[#6:16]:3-[#6:20]>>[#6:1]1(:[#6:3]2:[#6:2](-[#6:11](-[#8:12]-[#6:14]3:[#6:16](-[#6:20]):[#6:15](-[#8:21]):[#6:17](-[#6:22](-[#8:24])=[#8:25]):[#6:19](-[#6:23]):[#6:18]:3-[#8:10]-2)=[#8:13]):[#6:4](-[#6:8]):[#6:6]:[#6:5]:1-[#8:7])-[#6:9]-[#8]
  EC 1.14.13
  evidence: Heterologous expression, Inference from genomic data and chemical structure, In vitro assay; doi:10.1111/nph.70731

References: doi:10.1111/nph.70731